PPP1CA (protein phosphatase 1, catalytic subunit, alpha isozyme)
Signalling relations curated in SPIKE. Organism: Homo sapiens.

Member of: PP1 (complex); HDAC1-PP1-RB (complex); PPP1C-PPP1R (complex); myosin phosphatase (complex)
Upstream: PPP1R1B inhibits (-) PPP1CA by physical interaction [Bollen 2001, PMID 11440854]
Upstream: PPP1CA activates (+) PPP1CA by dephosphorylation [Guo 2007, PMID 17008050]
Downstream: PPP1CA activates (+) BAD by dephosphorylation [Ayll?n 2000, PMID 10811615]
Downstream: PPP1CA activates (+) TRIM28 by dephosphorylation [Li 2010, PMID 20424263]
Downstream: PPP1CA activates (+) PPP1CA by dephosphorylation [Guo 2007, PMID 17008050]
Downstream: PPP1CA activates (+) HDAC1 by dephosphorylation [Guo 2007, PMID 17008050]
Downstream: PPP1CA activates (+) RB1 by dephosphorylation [Guo 2002, PMID 12202491]
Interacts with: SYTL2 (IP) [PMID 15231748, 16189514]; LMTK2 [PMID 12393858]; BRCA1 (IP) [PMID 17511879]; SKP1 (Y2H) [PMID 17145710, 17274640]; APAF1 (Y2H) [PMID 17145710]; MPHOSPH10 (Y2H) [PMID 15231748]; CDK2 (Y2H) [PMID 17145710]; BAD (Y2H) [PMID 17145710, 17274640]; TRIM28 (IP) [PMID 20424263]; STAU1 (Y2H) [PMID 15231748]; NOM1 (Y2H) [PMID 15231748]; BCL2 (Y2H) [PMID 17145710]; KIF18A (Y2H) [PMID 15231748]; TP53 (IP) [PMID 15231748, 16713569]; TP53BP2 (IP) [PMID 15231748, 16713569]; CDK4 (Y2H) [PMID 17145710, 17274640]; BCL2L1 (Y2H) [PMID 17145710, 17274640]; TPRN (Y2H) [PMID 15231748]; ZFYVE16 (IP) [PMID 15231748, 16189514]; CUL1 (Y2H) [PMID 17145710]; MAX (Y2H) [PMID 17145710]; PPP1R26 (Y2H) [PMID 15231748]; ZFYVE9 (IP) [PMID 15231748, 16189514]; KNL1 (Y2H) [PMID 15231748]; HEYL (IP) [PMID 15231748, 16189514]
Interacts with: PPP1R3B (Y2H) [PMID 15231748]; PLCL2 (IP) [PMID 15231748, 16189514]; MAP3K3 (Y2H) [PMID 14743216, 17145710]; DBP [PMID 15140983]; TUSC3 (IP) [PMID 15231748, 16189514]; CDK1 (Y2H) [PMID 17145710]; PPP1R13B (Y2H) [PMID 15231748]; PPP1R10 (Y2H) [PMID 15231748]; PPP1R8 (IP) [PMID 15231748, 16189514]; PPP1R9B (Y2H) [PMID 15231748]; AXIN1 (IP) [PMID 17318175]; PPP1R15B (Y2H) [PMID 15231748]; PTEN (Y2H) [PMID 17145710, 17274640]; CAV1 (IP) [PMID 16189514]; STAM (IP) [PMID 15231748, 16189514]; SF3A2 [PMID 17332742]; RB1 (IP) [PMID 12434308, 16189514]; SPRED1 (Y2H) [PMID 15231748]; ATM (Y2H) [PMID 17145710]; CDH1 (Y2H) [PMID 17145710, 17274640]; CSRNP2 (IP) [PMID 15231748, 16189514]; PPP1R15A (IP) [PMID 15231748, 16189514]; AURKB (Y2H) [PMID 17145710, 17274640]